Category: TNF
Organism: Homo sapiens
Source: ICELLNET, subfamily

Members (51):
- APP, BTLA, C4BPA, CD160, CD27, CD40, CD40LG, CD70, EDA, EDA2R, EDAR, FAS, FASLG, GRN, LTA, LTB, LTBR, PI16, TNF, TNFRSF10A, TNFRSF10B, TNFRSF10C, TNFRSF10D, TNFRSF11A, TNFRSF11B, TNFRSF12A, TNFRSF13B, TNFRSF13C, TNFRSF14, TNFRSF17, TNFRSF18, TNFRSF1A, TNFRSF1B, TNFRSF21, TNFRSF25, TNFRSF4, TNFRSF6B, TNFRSF8, TNFRSF9, TNFSF10, TNFSF11, TNFSF12, TNFSF13, TNFSF13B, TNFSF14, TNFSF15, TNFSF18, TNFSF4, TNFSF8, TNFSF9
- VWF